Relations of Homo sapiens RCN1P2 in Comparative Toxicogenomics Database, through Pathway Commons

RCN1P2 is affected by S-(1,2-dichlorovinyl)-L-cysteine [PMID 35811015]; cadmium dichloride [PMID 26472689]; lipopolysaccharide [PMID 35811015].